Possible Homo sapiens genes, matched automatically to the figure's text: IL37, SMAD9, SMAD6, SMAD3, IL1R2, SMAD7, SMAD5, SMAD1, SIGIRR, SMAD4, TNF, SMAD2, IL6

Caption: IL-37 processing and release. Precursor IL-37 is processed by caspase-1 to the mature form (IL-37) which subsequently translocates to the nucleus upon binding to SMAD3. The SMAD3/IL-37 complex inhibits pro-inflammatory cytokine gene transcription in the nucleus and in consort with the tripartite molecule (IL-37/IL-18Rα/IL-1R8) inhibits downstream signal transduction pathways including NF-κB and mitogen activated protein kinase (MAPK) pathway. Adapted with modifications from [].
Paper: The Role, Involvement and Function(s) of Interleukin-35 and Interleukin-37 in Disease Pathogenesis. Ramatu Omenesa Bello, et al. Int J Mol Sci. 2018 Apr;19(4):1149. PMC5979316, F5
Pathway figure: IL-37 processing and release
